Caption: The P+ condition is shown on the left, in which regulation functions in the SPX mutant is shown in the inset, whereas the P− condition on the right. Positive and negative regulations are indicated by arrows and flat-ended lines, respectively. The vertical red arrow indicates upregulation. Crosses depict blockage of the pathway.
Paper: SPX-related genes regulate phosphorus homeostasis in the marine phytoplankton, Phaeodactylum tricornutum. Kaidian Zhang, et al. Commun Biol. 2021;4:797. PMC8233357, F5
Pathway figure: Action mode of the SPX-PHR-PSI regulatory cascade under P+ and P− conditions
